MNXR177671: RXN0-5063.c

Reaction: S-adenosyl-L-homocysteine + 5'-deoxyadenosine + 2-methylthio-N-6-isopentyl adenosine-37 tRNA + L-methionine + an unsulfurated [sulfur carrier] = 2 S-adenosyl-L-methionine + a sulfurated [sulfur carrier] + N-6-isopentyl adenosine-37 tRNA
Not balanced or not checked.
Compounds:
- S-adenosyl-L-homocysteine (MNXM1102167; chebi:57856), C14H20N6O5S, charge 0, SMILES NC1=NC=NC2=C1N=CN2[C@@H]1O[C@H](CSCC[C@H]([NH3+])C(=O)[O-])[C@@H](O)[C@H]1O
- 5'-deoxyadenosine (MNXM1103313; chebi:17319), C10H13N5O3, charge 0, SMILES C[C@H]1O[C@@H](N2C=NC3=C2N=CN=C3N)[C@H](O)[C@@H]1O
- 2-methylthio-N-6-isopentyl adenosine-37 tRNA (MNXM480643; seedM:cpd21884), C11H14N5S*, charge 0, SMILES [*]N1C=NC2=C(NCC=C(C)C)N=C(SC)N=C21
- L-methionine (MNXM738804; chebi:57844), C5H11NO2S, charge 0, SMILES CSCC[C@H]([NH3+])C(=O)[O-]
- an unsulfurated [sulfur carrier] (MNXM96151; metacycM:Unsulfurated-Sulfur-Acceptors), H4*, charge 0, SMILES [H][*]([H])([H])[H]
- S-adenosyl-L-methionine (MNXM1363767; chebi:59789), C15H23N6O5S, charge 1, SMILES C[S+](CC[C@H]([NH3+])C(=O)[O-])C[C@H]1O[C@@H](N2C=NC3=C2N=CN=C3N)[C@H](O)[C@@H]1O
- a sulfurated [sulfur carrier] (MNXM162398; metacycM:Sulfurated-Sulfur-Acceptors), H4S*, charge 0, SMILES [H]S[*]([H])([H])[H]
- N-6-isopentyl adenosine-37 tRNA (MNXM577147; seedM:cpd27554), C15H19N5O10P2*2, charge -2, SMILES [*]OP(=O)([O-])OC[C@H]1O[C@@H](N2C=NC3=C(NCC=C(C)C)N=CN=C32)[C@H](O)[C@@H]1OP(=O)([O-])O[*]
EC numbers: 2.8.1.-

The same reaction in each source database:
- ModelSEED rxn26095 (RXN0-5063.c): 2 S-Adenosyl-L-methionine + N-6-isopentyl adenosine-37 tRNA + Sulfurated-Sulfur-Acceptors = S-Adenosyl-homocysteine + L-Methionine + H+ + 5'-Deoxyadenosine + 2-methylthio-N-6-isopentyl adenosine-37 tRNA + Unsulfurated-Sulfur-Acceptors
